Candidate Homo sapiens genes, from OCR of the figure and alias matching: KEAP1, SNCA, FTL, FTH1, APP, TFRC, SQSTM1

Caption: Regulation of iron homeostasis by cellular iron levels (left) and oxidative stress (right). Iron regulatory protein 1/aconitase 1 (IRP1/ACO1) and iron regulatory protein 2/iron responsive element-binding protein 2 (IRP2/IREB2) ubiquitously regulate the transcription of several iron-related genes. In conditions of low cellular iron levels, both proteins recognize and bind RNA structures named iron-responsive elements (IREs) within the 5′- or 3′-untranslated regions (UTRs) of the regulated mRNAs. In this way, the translation of ferritin heavy chain 1 (FTH1), ferritin light chain (FTL) and ferroportin1/solute carrier family 40 member 1 (FPN1/SLC40A1) mRNAs is blocked, while transferrin receptor (TFRC) and divalent metal transporter 1/solute carrier family 11 member 2 (DMT1/SLC11A2) mRNAs are stabilized and translated, thus decreasing cellular iron storage and release and increasing iron uptake. On the contrary, in iron excess conditions, both IRPs release IREs, increasing the translation of FTH1, FTL and FPN1/SLC40A1 mRNAs while decreasing the stability of TFRC and DMT1/SLC11A2 mRNAs; in this way, cellular iron storage and release are increased, while uptake is decreased. Amyloid beta precursor protein (APP) and synuclein alpha (SNCA) genes are also involved in iron homeostasis, the first being a ferroxidase and the second a ferrireductase, and they are both regulated by IRPs, like FTH1, FTL and FPN1/SLC40A1 mRNAs. Some iron-related genes are also regulated by oxidative stress through the sequestosome 1/protein 62/kelch-like ECH associated protein 1/NFE2 like bZIP transcription factor 2 (SQSTM1/p62/KEAP1/NRF2) signaling pathway. Under normal conditions, KEAP1 interacts with and directs ubiquitinated NRF2 to proteasomal degradation; under oxidative stress conditions, KEAP1 releases NRF2, the transcription factor translocates to the nucleus and recognizes specific DNA sequences, the antioxidant responsive elements (AREs), in the promoter region of several genes involved in the antioxidant response, among which include FTH1, FTL, FPN1/SLC40A1 and SQSTM1/p62. SQSTM1/p62 also binds and directs KEAP1 to autophagic degradation, further activating NRF2-related antioxidant response
Paper: The Underestimated Role of Iron in Frontotemporal Dementia: A Narrative Review. Sara Ferretti, et al. Int J Mol Sci. 2024 Dec;25(23). PMC11640923, F3
Pathway figure: Iron homeostasis by cellular iron levels (left) and oxidative stress (right)
